7,8-dihydroneopterin triphosphate biosynthesis in Dictyostelium discoideum (Social amoeba)

Class: Cofactor biosynthesis

Sub-pathway: 7,8-dihydroneopterin triphosphate from GTP
Step 1 of 1: GTP cyclohydrolase 1, gene gchA, UniProt Q94465, EC 3.5.4.16
  GTP + H2O => 7,8-dihydroneopterin 3'-triphosphate + formate + H(+) [RHEA:17473] PMID:8870645
  Evidence for the pathway: curator inference (PMID:8870645)
